quinate degradation II

Organisms with evidence: Amycolatopsis methanolica, Aspergillus nidulans, Corynebacterium glutamicum, Corynebacterium glutamicum R, Neurospora crassa
Source: MetaCyc
The source copy stores no step order; order and directions below are inferred from shared metabolites.

Identifier: PWY-6416
Pathway class: Quinate Degradation
Expected taxonomic range: Bacillota; Actinobacteria; Fungi
References: PMID 14586099, 8002591, 7592351, 3916726, 8126417, 6458044, 18566515, 16589471, 19376919, 3044290, 8670107, 2835177

Summary:
General Background

L-quinate is a naturally occuring compound found in decaying plant matter [PMID 8126417]. Quinate is one of several aromatic compounds that can be metabolized by microorganisms to the central intermediate protocatechuate that can be further metabolized via the β-ketoadipate pathway to acetyl-CoA and succinyl-CoA [PMID 14586099]. Bacteria capable of using quinate as a sole carbon source were observed as early as 1911 [Beijerinck11]

Quinate degradation was initially studied in the fungus Neurospora crassa [PMID 16589471], and later in other fungi (such as Aspergillus nidulans [PMID 3916726]) and bacteria, including Acinetobacter sp. ADP1 (at the time reported as Acinetobacter calcoaceticus) [PMID 7592351, 8002591], Gluconobacter oxydans [PMID 14586099] and Corynebacterium glutamicum [PMID 18566515].| Many of these organisms can grow on quinate as a sole carbon and energy source, and the pathway is inducible by growth on either L-quinate, shikimate, or protocatechuate.

Two variants of this pathway are present in MetaCyc; the main difference between them lies in the enzyme that catalyzes the initial oxidation of L-quinate. Filamentous fungi and Gram-positive bacteria use an NAD(P)-dependent enzyme ( EC 1.1.1.24), while Gram-negative bacteria use a pyrroloquinoline quinone (PQQ)-dependent enzyme ( EC 1.1.99.25) [PMID 3044290]. The later pathway is desribed in quinate degradation I.

About This Pathway

Quinate degradation was first studied in filamentous fungi such as Neurospora crassa and Aspergillus nidulans. The fungal pathway starts with conversion of L-quinate to 3-dehydroquinate by an NAD-dependent quinate/shikimate dehydrogenase (EC 1.1.1.24). The genes involved in the fungal pathway (qa genes in Neurospora crassa, qut genes in Aspergillus nidulans ) were shown to be present in a single cluster, and are induced by growth on either L-quinate or shikimate [PMID 6458044, 8670107, 8126417]. The clusters include a gene encoding a permease that enables L-quinate to enter the organism [PMID 2835177].

An NAD-dependent enzyme is also present in certain Gram-positive bacteria, such as Corynebacterium glutamicum [PMID 19376919]. As in the fungi, the qsuD gene, which encodes the Corynebacterium glutamicum enzyme, is located in a gene cluster that also contains the genes encoding the rest of the pathway's enzymes. The cluster, which is under the control of the QsuR regulator, is induced by growth on L-quinate shikimate [PMID 19376919].

Steps:
1. L-quinate + NAD(P)+ => 3-dehydroquinate + NAD(P)H + H+ (EC 1.1.1.282; QUINATE-5-DEHYDROGENASE-RXN)
   enzyme: quinate dehydrogenase [Escherichia coli], encoded by ydiB (b1692); located in cytosol
   enzyme: quinate dehydrogenase [Emericella nidulans], encoded by qutB (AN1137)
2. 3-dehydroquinate <=> H2O + 3-dehydroshikimate (EC 4.2.1.10; 3-DEHYDROQUINATE-DEHYDRATASE-RXN)
   enzyme: dehydroquinate dehydratase [Gluconobacter oxydans], encoded by GOX0437 (Q5FTS6)
   enzyme: 3-dehydroquinate dehydratase [Methanococcus maripaludis], encoded by aroD (MMP1394)
   enzyme: 3-dehydroquinate dehydratase [Saccharomyces cerevisiae], encoded by ARO1 (YDR127W); located in cytosol
   enzyme: dehydroquinate dehydratase [Acinetobacter sp. ADP1], encoded by quiB (ACIAD1713)
   enzyme: dehydroquinate dehydratase [Arabidopsis thaliana], encoded by AT3G06350 (At3g06350); located in chloroplast, chloroplast stroma
   enzyme: 3-dehydroquinate dehydratase [Amycolatopsis methanolica], encoded by aroQ (P46380)
   enzyme: 3-dehydroquinate dehydratase, gene not recorded (protein AroC)
   enzyme: 3-dehydroquinate dehydratase [Corynebacterium glutamicum], encoded by qsuC (cgR_0494)
   enzyme: 3-dehydroquinate dehydratase [Escherichia coli], encoded by aroD (b1693); inhibited by succinate (competitive), diethylpyrocarbonate, acetate (competitive), sodium tetrahydridoborate, chloride (competitive), 3-dehydroquinate; located in cytosol
   enzyme: 3-dehydroquinate dehydratase [Bacillus subtilis], encoded by aroC
3. 3-dehydroshikimate => protocatechuate + H2O (EC 4.2.1.118; DHSHIKIMATE-DEHYDRO-RXN)
   enzyme: 3-dehydroshikimate dehydratase [Bacillus anthracis], encoded by asbF (BA_1986); cofactors: Mn2+; inhibited by Zn2+
   enzyme: dehydroshikimate dehydratase [Corynebacterium glutamicum], encoded by qsuB (A4QB63)
   enzyme: dehydroshikimate dehydratase [Acinetobacter sp. ADP1], encoded by quiC (ACIAD1714)
   enzyme: dehydroshikimate dehydratase, gene not recorded
   enzyme: 3-dehydroshikimate dehydratase [Neurospora crassa], encoded by qa-4 (NCU06024); cofactors: Mg2+

Genes (14): ydiB, qutB, GOX0437, aroD, ARO1, quiB, AT3G06350, aroQ, qsuC, aroC, asbF, qsuB, quiC, qa-4
